Protein: CTPS1 (CTP synthase 1)
Species: Homo sapiens
Database: PhosphoSitePlus regulatory sites
Protein type: EC 6.3.4.2; Ligase; Motility/polarity/chemotaxis; Nucleotide Metabolism - pyrimidine
UniProt: P17812

Modified sites with a known effect (5):
- T455 phosphorylation: MRLGKRRtLFQTKNS | domain GATase | function: enzymatic activity, inhibited | process: cell growth, altered | PMID 17189248; 17463002
- S462 phosphorylation: TLFQTKNsVMRKLYG | domain GATase | function: enzymatic activity, induced | process: cell growth, altered | PMID 17463002
- S571 phosphorylation: RDTYSDRsGSSSPDS | function: activity, inhibited | PMID 17681942
- S574 phosphorylation: YSDRSGSsSPDSEIT | function: activity, inhibited | PMID 17681942
- S575 phosphorylation: SDRSGSSsPDSEITE | function: molecular association, regulation; activity, inhibited; phosphorylation | protein binding: PIN1 (induced) | PMID 17681942; 18600551
